Reaction: 1,4-alpha-D-Glucan(n+1) <=> G10589(n)
KEGG reaction R06243

Equation:
1,4-alpha-D-Glucan(n+1) <=> G10589(n)

Enzymes:
(1->4)-alpha-D-glucan 1-alpha-D-glucosylmutase (EC 5.4.99.15)

Comment:
Same as: R01824
